EC 3.5.1.2: glutaminase (BRENDA) (part 2 of 10)
Reaction: L-glutamine + H2O = L-glutamate + NH3

Reaction and mechanism:
- L-glutamine + H2O = L-glutamate + NH3 (active site structure, the enzyme contains a catalytic dyad formed by S64 and K67); Micrococcus luteus [Yoshimune 2006]
- L-glutamine + H2O = L-glutamate + NH3 (mechanism); Escherichia coli [Hartman 1971]
- L-glutamine + H2O = L-glutamate + NH3 (structure-function relationship and catalytic mechanism, detailed overview); Chryseobacterium proteolyticum [Hashizume 2011]

Natural substrates and products:
- glutaminase as a potential component of the pathogenic process of human immunodeficiency virus associated dementia; Homo sapiens [Erdmann 2007]
- the brain-specific BNIP-2-homology protein, BHIP-H is involved in enzyme regulation in neurons, loss of BNIP-H function could render glutamate excitotoxicity or/and deregulated glutamatergic activation, leading to ataxia, dystonia or other neurological disorders; Homo sapiens [Buschdorf 2006]
- the enzyme prefers free L-glutamine to free L-asparagine, C-terminal glutaminyl, and asparaginyl residues in peptides; Aspergillus sojae [Ito 2013]
- the spatial segregation of tissue-specific isozymes in pancreas alpha- and beta-cells may have important functional implications, facilitating a differential regulation of glutamate production in insulin- and glucagon-secreting cells, overview; Rattus norvegicus [Baglietto-Vargas 2004]
- L-Gln + H2O -> L-Glu + NH3; Homo sapiens, Micrococcus luteus [Swierczynski 1993, Nandakumar 1999]
- L-Gln + H2O -> L-Glu + NH3 (constitutive enzyme); Micrococcus luteus, Micrococcus luteus K-3 [Moriguchi 1994]
- L-Gln + H2O -> L-Glu + NH3 (contribution of the enzyme to elevated extracellular Glu at 24 h after onset of focal ischemia); Rattus norvegicus [Newcomb 1998]
- L-Gln + H2O -> L-Glu + NH3 (enzyme is involved in deamination of Gln to Glu, which is utilized for energy production via the TCA cycle. Glutaminase mRNA increases around the 3rd week of life); Rattus norvegicus [Shenoy 1996]
- L-Gln + H2O -> L-Glu + NH3 (enzyme plays a key role in urea synthesis by regulating provision of glutamate for synthesis of N-acetylglutamate, the obligatory cofactor of carbamoylphosphate synthetase); Homo sapiens [Snodgrass 1984]
- L-Gln + H2O -> L-Glu + NH3 (high glutaminase activity may be of importance for optimal insulin secretion elicited by amino acid secretagogues); Rattus norvegicus [Michalik 1992]
- L-Gln + H2O -> L-Glu + NH3 (kidney enzyme increases during acidosis, skeletal muscle enzyme does not. Under some conditions the enzyme from skeletal muscle is able to catabolize Gln to Glu and further to CO2); Rattus norvegicus [Swierczynski 1993]
- L-Gln + H2O -> L-Glu + NH3 (the enzyme produces myocardial Glu); Rattus norvegicus [Nelson 1992]
- L-glutamine + H2O -> L-glutamate + NH3; Lacticaseibacillus rhamnosus, Pseudomonas aeruginosa, Pseudomonas chlororaphis subsp. aurantiaca, Micrococcus luteus, Micrococcus luteus K-3, Rattus norvegicus, Homo sapiens, Gallus gallus, Columba livia, Sceloporus undulatus, Streptomyces rimosus, Streptomyces rimosus LG-10, Aspergillus oryzae, Stenotrophomonas maltophilia, Stenotrophomonas maltophilia NYW-81, Aspergillus oryzae RIB 40, Bacillus sp. (in: Bacteria), Bacillus sp. (in: Bacteria) LKG-01, Thermotoga maritima, Chryseobacterium proteolyticum, Bacillus licheniformis, Bacillus licheniformis DSM 13, Bacillus cereus, Bacillus cereus MTCC 1305, Aspergillus sojae, Trichoderma reesei, Pseudomonas nitroreducens, Pseudomonas nitroreducens DSM 14399, Mus musculus, Alcaligenes faecalis, Alcaligenes faecalis KLU102, Bacillus amyloliquefaciens, Bacillus amyloliquefaciens Y-9 [Weingand-Ziade 2003, Soda 1972, Lebedeva 1995, Yoshimune 2006, Baglietto-Vargas 2004, Perez-Gomez 2005, Watford 2005, Yoshimune 2004, Sivakumar 2006, Masuo 2005, Wakayama 2005, Masuo 2004, Kumar 2012, DeLaBarre 2011, List 2012, Hashizume 2011, Thangavelu 2012, Sinsuwan 2012, Singh 2013, Ito 2013, Karahan 2014, Pu 2013, Thomas 2013, Pandian 2015, Ye 2013]
- L-glutamine + H2O -> L-glutamate + NH3; further papers [Shukla 2012, Katt 2012, Lee 2014, Ampuero 2012, Thangavelu 2014]
- L-glutamine + H2O -> L-glutamate + NH3 (PDX2 is a glutaminase that is involved in vitamin B6 biosynthesis); Arabidopsis thaliana [Tambasco-Studart 2007]
- L-glutamine + H2O -> L-glutamate + NH3 (biosynthesis of pyridoxal-5Β-phosphate); Bacillus subtilis [Bauer 2004]
- L-glutamine + H2O -> L-glutamate + NH3 (glutamate is an important source for neurotransmitter); Homo sapiens [Buschdorf 2006]
- L-glutamine + H2O -> L-glutamate + NH3 (glutamine catabolism); Sporosarcina pasteurii [Klein 2002]
- L-glutamine + H2O -> L-glutamate + NH3 (glutamine metabolism); Homo sapiens [Castell 2004]
- L-glutamine + H2O -> L-glutamate + NH3 (glutamine synthesis pathway, overview, the intestinal and brain phosphate-activated glutaminase plays a role in the pathogenesis of hepatic encephalopathy, overview, PAG is increased in cirrhotics showing minimal hepatic encephalopathy and, therefore, could be implicated in the production of systemic hyperammonemia in these patients, PAG localized into the astrocytes is responsible for ammonia and free-radical production, PAG regulation mechanism, overview); Homo sapiens [Romero-Gomez 2005]
- L-glutamine + H2O -> L-glutamate + NH3 (intestinal glutaminase activity is increased in liver cirrhosis and correlates with minimal hepatic encephalopathy, relationship between enzyme activity, liver function, and porto-systemic shunts, overview); Homo sapiens [Romero-Gomez 2004]
- L-glutamine + H2O -> L-glutamate + NH3 (neurotransmitter glutamate has been thought to derive mainly from glutamine via the action of glutaminase type 1, the GLS1 pathway is essential for maintaining the function of active synapses, knockout mice lacking brain/kidney phosphate-activated glutaminase have impaired glutamatergic synaptic transmission, altered breathing, disorganized goal-directed behavior and die shortly after birth); Mus musculus [Masson 2006]
- L-glutamine + H2O -> L-glutamate + NH3 (renal ammonia genesis and the utilization of glutamine as a metabolic fuel, neuronal synthesis of glutamate); Rattus norvegicus [Kenny 2003]
- L-glutamine + H2O -> L-glutamate + NH3 (synthesis of neurotransmitter glutamate and regulates the concentrations of glutamine and glutamate, ammonia detoxification); Homo sapiens [Olalla 2001]
- L-glutamine + H2O -> L-glutamate + NH3 (the enzyme plays a key role in energy and nitrogen metabolism); Rattus norvegicus [Marquez 2006]
- L-glutamine + H2O -> L-glutamate + NH3 (the enzyme plays a key role in energy and nitrogen metabolism, glutamate is a major excitatory neurotransmitter in neurons, especially in the cerebral cortex); Homo sapiens [Marquez 2006]
- L-glutamine + H2O -> L-glutamic acid + NH3; Micrococcus luteus, Micrococcus luteus K-3 [Chantawannakul 2003]
- L-glutamine + H2O => L-glutamate + NH3 (enzyme participates in an ATP-consuming cycle, plays a catabolic role in the degradation of glutamine to carbon skeletons, maintaining the optimal balance between glutamine and glutamate); Rhizobium etli [Huerta-Saquero 2004]
- L-glutamine + H2O => L-glutamate + NH3 (glutamine catabolism); Triticale sp. [Sidel'nikova 2001]

Substrates and products:
- involvement of essential Cys and His residues in the activity of isolated glutaminase from tumour cells; Mus musculus [Campos 1998]
- multifunctional isozyme LGA interacts with PDZ domain proteins, e.g. alpha-1-syntrophin or glutaminase-interacting protein GIP, via specific short sequence motifs, interaction mechanism, overview; Homo sapiens [Marquez 2006]
- no activity with D-asparagine; Bacillus sp. (in: Bacteria), Bacillus sp. (in: Bacteria) LKG-01 [Kumar 2012]
- no activity with glutamine and hydroxylamine as substrates, no formation of L-glutamate-gamma-monohydroxamate; Aspergillus oryzae [Masuo 2005]
- no hydrolysis of nicotinamide adenine dinucleotide, nicotinamide, and acetamide under the same experimental conditions as L-glutamine as substrate; Penicillium palitans [Ali 2009]
- no reaction with L-theanine, D-theanine, L-gamma-glutamylhydrazine, and L-gamma-glutamyl-p-nitroanilide; Pseudomonas aeruginosa [Soda 1972]
- the enzyme does not show any activity against L-Glu, D-Asn, L-Gln-Gly, gamma-glutamyl hydrazide, glutathione, and L-gamma-Glu-4-nitroanilide; Aspergillus sojae [Ito 2013]
- the enzyme does not show any relative activity against L-asparagine, D-asparagine, and L-gamma-glutamyl-4-nitroanilide; Bacillus cereus, Bacillus cereus MTCC 1305 [Singh 2013]
- 2-oxo-glutaramate + H2O -> ?; Mus musculus [Jaisson 2009]
- 2-oxo-succinamate + H2O -> ?; Mus musculus [Jaisson 2009]
- 5-methoxy-2,5-dioxopentanoic acid + H2O -> methanol + 2-oxoglutaric acid; Mus musculus [Jaisson 2009]
- 6-diazo-5-oxo-L-norleucine + H2O -> ? (the nucleophilic attack of Ser286 sidechain on 6-diazo-5-oxo-L-norleucine releases the diazo group (N2) from the inhibitor and results in the formation of an enzyme-inhibitor complex); Homo sapiens [Thangavelu 2014]
- alpha-methyl-DL-Gln + H2O -> ?; Canis lupus familiaris [Roberts 1960]
- beta-cyanoalanine + H2O -> ? (0.2% of the activity with L-Gln); Acinetobacter glutaminasificans [Holcenberg 1985]
- Cbz-Gln-Gly + H2O -> Cbz-Glu-Gly + NH3; Aspergillus sojae [Ito 2013]
- Cbz-L-Gln + H2O -> Cbz-L-Glu + NH3; Aspergillus sojae [Ito 2013]
- D-Asn + H2O -> D-Asp + NH3 (26% of the activity with L-Gln); Acinetobacter glutaminasificans [Holcenberg 1985]
- D-Asn + H2O -> D-Asp + NH3 (glutaminase A); Pseudomonas aeruginosa [Oshima 1976]
- D-Asn + H2O -> D-aspartate + NH3 (less 0.1% of the activity with L-glutamine and H2O as co-substrate); Sporosarcina pasteurii [Klein 2002]
- D-Asn + hydroxylamine -> D-2-amino-4-(hydroxylamino)-4-oxobutanoic acid + NH3; Pseudomonas aeruginosa [Oshima 1976]
- D-asparagine + H2O -> ? (11% activity compared to L-glutamine); Bacillus amyloliquefaciens, Bacillus amyloliquefaciens Y-9 [Ye 2013]
- D-asparagine + H2O -> D-aspartate + NH3; Penicillium palitans, Aspergillus sojae [Ali 2009, Ito 2013]
- D-asparagine + H2O -> D-aspartate + NH3 (44% activity); Pseudomonas aeruginosa [Soda 1972]
- D-asparagine + H2O -> D-aspartate + NH3 (67% of the activity with L-glutamine); Stenotrophomonas maltophilia, Stenotrophomonas maltophilia NYW-81 [Wakayama 2005]
- D-gamma-glutamyl-ethylester + H2O -> D-Glu + ethanol; Pseudomonas aeruginosa [Oshima 1976]
- D-gamma-glutamyl-ethylester + hydroxylamine -> D-gamma-glutamyl hydroxamate + ethanol; Pseudomonas aeruginosa [Oshima 1976]
- D-gamma-glutamyl-hydrazide + H2O -> D-Glu + hydroxyhydrazine; Pseudomonas aeruginosa [Oshima 1976]
- D-gamma-glutamyl-hydrazide + hydroxylamine -> D-gamma-glutamyl hydroxamate + hydroxyhydrazine; Pseudomonas aeruginosa [Oshima 1976]
- D-gamma-glutamyl-methylester + H2O -> D-Glu + methanol; Pseudomonas aeruginosa [Oshima 1976]
- D-gamma-glutamyl-methylester + hydroxylamine -> L-gamma-glutamyl hydroxamate + methanol; Pseudomonas aeruginosa [Oshima 1976]
- D-Gln + H2O -> D-Glu + NH3 (35% of the activity with L-Gln); Acinetobacter glutaminasificans [Holcenberg 1985]
- D-Gln + H2O -> D-Glu + NH3 (glutaminase A); Pseudomonas aeruginosa [Oshima 1976]
- D-Gln + hydroxylamine -> D-gamma-glutamyl hydroxamate + NH3 (glutaminase A and B); Pseudomonas aeruginosa [Oshima 1976]
- D-glutamine + H2O -> D-glutamate + NH3; Penicillium palitans, Aspergillus oryzae, Aspergillus oryzae NRRL 32567 [Ali 2009, Bazaraa 2016]
- D-glutamine + H2O -> D-glutamate + NH3 (24% activity compared to L-glutamine); Bacillus amyloliquefaciens, Bacillus amyloliquefaciens Y-9 [Ye 2013]
- D-glutamine + H2O -> D-glutamate + NH3 (48.5% activity compared to L-glutamine); Bacillus cereus, Bacillus cereus MTCC 1305 [Singh 2013]
- D-glutamine + H2O -> D-glutamate + NH3 (65% activity); Pseudomonas aeruginosa [Soda 1972]
- D-glutamine + H2O -> D-glutamate + NH3 (75% of the activity with L-glutamine); Stenotrophomonas maltophilia, Stenotrophomonas maltophilia NYW-81 [Wakayama 2005]
- D-glutamine + H2O -> D-glutamate + NH3 (8.1% of the activity with L-glutamine and H2O as co-substrate); Sporosarcina pasteurii [Klein 2002]
- D-glutamine + H2O -> D-glutamate + NH3 (92% activity); Pseudomonas aeruginosa [Soda 1972]
- D-glutamine + H2O -> D-glutamate + NH3 (low activity); Bacillus sp. (in: Bacteria), Bacillus sp. (in: Bacteria) LKG-01 [Kumar 2012]
- D-theanine + H2O -> D-glutamate + ethylamine; Pseudomonas aeruginosa [Oshima 1976]
- D-theanine + H2O -> D-glutamate + ethylamine (57% activity); Pseudomonas aeruginosa [Soda 1972]
- gamma-ethyl glutamate + H2O -> Glu + ethanol; Escherichia coli [Hartman 1971]
- gamma-ethyl glutamate + hydroxylamine -> gamma-glutamyl hydroxamate + ethanol; Escherichia coli [Hartman 1971]
- gamma-glutamyl hydroxamate + NH2OH -> ? (36.3% of the activity with L-glutamine and H2O as co-substrate); Sporosarcina pasteurii [Klein 2002]
- gamma-glutamyl-hydrazide + H2O -> Glu + hydroxyhydrazine; Escherichia coli [Hartman 1971]
- gamma-glutamyl-hydrazide + hydroxylamine -> Glu + hydroxyhydrazine; Escherichia coli [Hartman 1971]
- gamma-glutamyl-hydroxamate + H2O -> Glu + hydroxylamine; Escherichia coli [Hartman 1971]
- gamma-glutamyl-hydroxamate + hydroxylamine -> gamma-glutamyl hydroxamate + hydroxylamine; Escherichia coli [Hartman 1971]
- gamma-glutamyl-methoxyamide + H2O -> Glu + N-hydroxy-O-methylhydroxylamine; Escherichia coli [Hartman 1971]
- gamma-glutamyl-methoxyamide + hydroxylamine -> gamma-glutamyl hydroxamate + N-hydroxy-O-methylhydroxylamine; Escherichia coli [Hartman 1971]
- gamma-glutamyl-methylamide + H2O -> Glu + N-methylhydroxylamine; Escherichia coli [Hartman 1971]
- gamma-glutamyl-methylamide + H2O -> Glu + N-methylhydroxylamine (no activity); Canis lupus familiaris [Roberts 1960]
- gamma-glutamyl-methylamide + hydroxylamine -> gamma-glutamyl hydroxamate + N-methylhydroxylamine; Escherichia coli [Hartman 1971]
- gamma-L-glutamyl-4-nitroanilide + H2O -> L-glutamate 4-nitroanilide + NH3 (102% activity compared to L-glutamine); Bacillus amyloliquefaciens [Ye 2013]
- gamma-methyl glutamate + H2O <=> Glu + methanol; Escherichia coli [Hartman 1971]
- gamma-methyl glutamate + hydroxylamine -> gamma-glutamyl hydroxamate + methanol; Escherichia coli [Hartman 1971]
- gamma-thioethyl glutamate + H2O -> Glu + thioethanol; Escherichia coli [Hartman 1971]
- gamma-thioethyl glutamate + hydroxylamine -> gamma-glutamyl hydroxamate + ?; Escherichia coli [Hartman 1971]
- gamma-thiomethyl glutamate + H2O -> Glu + thiomethanol; Escherichia coli [Hartman 1971]
- gamma-thiomethyl glutamate + hydroxylamine -> gamma-glutamyl hydroxamate + ?; Escherichia coli [Hartman 1971]
- Gln + H2O -> Glu + NH3; Rattus norvegicus, Sus scrofa, Acinetobacter glutaminasificans, Homo sapiens, Pseudomonas aeruginosa, Escherichia coli, Pseudomonas sp., Canis lupus familiaris, Micrococcus luteus, Micrococcus luteus K-3, Mus musculus [Heini 1987, Kvamme 1985, Holcenberg 1985, Haser 1985, Patel 1984, Snodgrass 1984, Ardawi 1984, Morehouse 1981, McGivan 1980, Kvamme 1979, Kovacevic 1979, Oshima 1976, Prusiner 1976, Abe 1974, Katsumata 1972, Hartman 1971, Roberts 1960, Moriguchi 1994, Campos 1998, Nelson 1992, Shapiro 1991, Newcomb 1998, Swierczynski 1993, Nandakumar 1999, Michalik 1992]
- Gln + H2O -> Glu + NH3; further papers [Shenoy 1996, Maity 1999, Segura 1995]
- Gln + H2O <=> Glu + NH3; Clostridium welchii [Roberts 1960]
- Glu + hydroxylamine -> gamma-glutamyl hydroxamate + H2O; Escherichia coli [Hartman 1971]
- glutaramate + H2O -> ?; Mus musculus [Jaisson 2009]
- Gly-Asn + H2O -> Gly-Asp + NH3; Aspergillus sojae [Ito 2013]
- Gly-Gln + H2O -> Gly-Glu + NH3; Aspergillus sojae [Ito 2013]
- L-Ala-Gln + H2O -> L-Ala-L-Glu + NH3; Aspergillus sojae [Ito 2013]
- L-albizziin + H2O -> ? + NH3; Aspergillus flavus [Abu-Tahon 2019]
- L-Asn + H2O -> L-Asp + NH3; Aspergillus sojae [Ito 2013]
- L-Asn + H2O -> L-Asp + NH3 (77% of the activity with L-Gln); Acinetobacter glutaminasificans [Holcenberg 1985]
- L-Asn + H2O -> L-Asp + NH3 (glutaminase A); Pseudomonas aeruginosa [Oshima 1976]
- L-Asn + H2O -> L-Asp + NH3 (no activity); Canis lupus familiaris [Roberts 1960]
- L-Asn + H2O -> L-aspartate + NH3 (20.6% of the activity with L-glutamine and H2O as co-substrate); Sporosarcina pasteurii [Klein 2002]
- L-Asn + hydroxylamine -> L-2-amino-4-(hydroxylamino)-4-oxobutanoic acid + NH3; Pseudomonas aeruginosa [Oshima 1976]
- L-asparagine + H2O -> ? (93% activity compared to L-glutamine); Bacillus amyloliquefaciens, Bacillus amyloliquefaciens Y-9 [Ye 2013]
- L-asparagine + H2O -> L-aspartate + NH3; Penicillium palitans, Aspergillus sojae, Aspergillus flavus [Ali 2009, Ito 2013, Abu-Tahon 2019]
- L-asparagine + H2O -> L-aspartate + NH3 (51% activity); Pseudomonas aeruginosa [Soda 1972]
- L-asparagine + H2O -> L-aspartate + NH3 (74% of the activity with L-glutamine); Stenotrophomonas maltophilia, Stenotrophomonas maltophilia NYW-81 [Wakayama 2005]
- L-asparagine + H2O -> L-aspartate + NH3 (reaction of EC 3.5.1.1); Aspergillus oryzae, Aspergillus oryzae NRRL 32567, Helicobacter pylori, Helicobacter pylori ATCC 43504 [Bazaraa 2016, Maggi 2015]
- L-gamma-Gln-methyl ester + H2O -> L-Gln + methanol; Pseudomonas aeruginosa [Oshima 1976]
- L-gamma-glutamyl-4-nitroanilide + H2O -> L-glutamate 4-nitroanilide + NH3; Pseudomonas nitroreducens, Pseudomonas nitroreducens DSM 14399 [Pu 2013]
- L-gamma-glutamyl-anilide + H2O -> L-Glu + aniline; Pseudomonas aeruginosa [Oshima 1976]
- L-gamma-glutamyl-anilide + hydroxylamine -> L-gamma-glutamyl hydroxamate + aniline; Pseudomonas aeruginosa [Oshima 1976]
- L-gamma-glutamyl-ethylester + H2O -> L-Glu + ethanol; Pseudomonas aeruginosa [Oshima 1976]
- L-gamma-glutamyl-hydrazide + H2O -> L-Glu + hydroxyhydrazine; Pseudomonas aeruginosa, Canis lupus familiaris [Oshima 1976, Roberts 1960]
- L-gamma-glutamyl-hydrazide + hydroxylamine -> L-gamma-glutamyl hydroxamate + hydroxyhydrazine; Pseudomonas aeruginosa [Oshima 1976]
- L-gamma-glutamyl-L-Ala + H2O -> ?; Pseudomonas aeruginosa [Oshima 1976]
- L-gamma-glutamyl-L-Ala + hydroxylamine -> gamma-glutamyl hydroxamate + Ala; Pseudomonas aeruginosa [Oshima 1976]
- L-gamma-glutamyl-L-epsilon-Lys + H2O -> ?; Pseudomonas aeruginosa [Oshima 1976]
- L-gamma-glutamyl-L-epsilon-Lys + hydroxylamine -> ?; Pseudomonas aeruginosa [Oshima 1976]
- L-gamma-glutamyl-L-Glu + H2O -> ?; Pseudomonas aeruginosa [Oshima 1976]
- L-gamma-glutamyl-L-Glu + hydroxylamine -> ?; Pseudomonas aeruginosa [Oshima 1976]
- L-gamma-glutamyl-methylester + H2O -> L-Glu + methanol; Pseudomonas aeruginosa [Oshima 1976]
- L-gamma-glutamyl-methylester + H2O -> L-Glu + methanol (no activity); Canis lupus familiaris [Roberts 1960]
- L-gamma-glutamyl-methylester + hydroxylamine -> L-gamma-glutamyl hydroxamate + methanol; Pseudomonas aeruginosa [Oshima 1976]
- L-gamma-glutamyl-p-nitroanilide + H2O -> ?; Pseudomonas aeruginosa [Soda 1972]
- L-gamma-glutamylhydrazine + H2O -> ?; Pseudomonas aeruginosa [Soda 1972]
- L-Gln + H2O -> L-Glu + NH3; Micrococcus luteus, Micrococcus luteus K-3 [Moriguchi 1994]
- L-Gln + H2O -> L-Glu + NH3 (glutaminase A and B); Pseudomonas aeruginosa [Oshima 1976]
- L-Gln + hydroxylamine -> L-gamma-glutamyl hydroxamate + NH3; Escherichia coli [Prusiner 1976]
- L-Gln + hydroxylamine -> L-gamma-glutamyl hydroxamate + NH3 (glutaminase A and B); Pseudomonas aeruginosa [Oshima 1976]
- L-Gln + hydroxylamine -> L-gamma-glutamyl hydroxamate + NH3 (no activity); Micrococcus luteus, Micrococcus luteus K-3 [Moriguchi 1994]
- L-glutamate-p-nitroanilide + H2O -> L-glutamate + 4-nitroaniline; Escherichia coli, Bacillus subtilis, Bacillus subtilis 168, Escherichia coli W3110 / ATCC 27325 [Brown 2008]
- L-glutamic acid + H2O -> ? (13.5% activity compared to L-glutamine); Bacillus cereus, Bacillus cereus MTCC 1305 [Singh 2013]
- L-glutamic acid + NH2OH -> gamma-glutamyl hydroxamate (0.9% of the activity with L-glutamine and H2O as co-substrate); Sporosarcina pasteurii [Klein 2002]
- L-glutamine + ethylamine -> theanine + NH3; Pseudomonas nitroreducens, Pseudomonas nitroreducens DSM 14399 [Pu 2013]

References:
[Heini 1987] Heini, H.G.; Gebhardt, R.; Brecht, A.; Mecke, D. Purification and characterization of rat liver glutaminase (1987), Eur. J. Biochem., 162, 541-546.
[Kvamme 1985] Kvamme, E.; Torgner, I.A.A.; Svenneby, G. Glutaminase from mammalian tissues (1985), Methods Enzymol., 113, 241-256.
[Holcenberg 1985] Holcenberg, J.S. Glutaminase from Acinetobacter glutaminsificans (1985), Methods Enzymol., 113, 257-263.
[Haser 1985] Haser, W.G.; Shaphiro, R.A.; Curthoys, N.P. Comparison of the phosphate-dependent glutaminase obtained from rat brain and kidney (1985), Biochem. J., 229, 399-408.
[Patel 1984] Patel, M.; McGivan, J.D. Partial purification and properties of rat liver glutaminase (1984), Biochem. J., 220, 583-590.
[Snodgrass 1984] Snodgrass, P.J.; Lund, P. Allosteric properties of phosphate-activated glutaminase of human liver mitochondria (1984), Biochim. Biophys. Acta, 798, 21-27.
[Ardawi 1984] Ardawi, M.S.M.; Newsholme, E.A. Intracellular localization and properties of phosphate-dependent glutaminase in rat mesenteric lymph nodes (1984), Biochem. J., 217, 289-296.
[Morehouse 1981] Morehouse, R.F.; Curthoys, N.P. Properties of rat renal phosphate-dependent glutaminase coupled to Sepharose. Evidence that dimerization is essential for activation (1981), Biochem. J., 193, 709-716.
[McGivan 1980] McGivan, J.D.; Lacey, J.H.; Joseph, S.K. Localization and some properties of phosphate-dependent glutaminase in disrupted liver mitochondria (1980), Biochem. J., 192, 537-542.
[Kvamme 1979] Kvamme, E.; Olsen, B.E. Evidence for two species of mammalian phosphate-activated glutaminase having different regulatory properties (1979), FEBS Lett., 107, 33-36.
[Kovacevic 1979] Kovacevic, Z.; Breberina, M.; Pavlovic, M.; Bajin, K. Molecular form and kinetic properties of phosphate-dependent glutaminase in the mitochondria isolated from the kidneys of normal and acidotic rats (1979), Biochim. Biophys. Acta, 567, 216-224.
[Oshima 1976] Oshima, M.; Yamamoto, T.; Soda, K. Further characterization of glutaminase isoenzymes from Pseudomonas aeruginosa (1976), Agric. Biol. Chem., 40, 2251-2256.
[Prusiner 1976] Prusiner, S.; Davis, J.N.; Stadtman, E.R. Regulation of glutaminase B in Escherichia coli. I. Purification, properties, and cold lability (1976), J. Biol. Chem., 251, 3447-3456.
[Abe 1974] Abe, T.; Takenaka, O.; Inada, Y. Reinvestigation of the physicochemical and enzymic properties of L-glutaminase from Pseudomonas (1974), Biochim. Biophys. Acta, 358, 113-116.
[Katsumata 1972] Katsumata, H.; Katsumata, R.; Abe, T.; Takenaka, O.; Inada, Y. Purification and physicochemical properties of L-glutaminase from Pseudomonas (1972), Biochim. Biophys. Acta, 289, 405-409.
[Hartman 1971] Hartman, S.C. Glutaminases and gamma-glutamyltransferases (1971), The Enzymes, 3rd Ed. (Boyer, P. D. , ed. ), 4, 79-100.
[Roberts 1960] Roberts, E. Glutaminase (1960), The Enzymes, 2nd Ed (Boyer, P. D. , Lardy, H. , Myrbäck, K. , eds. ), 4, 285-300.
[Moriguchi 1994] Moriguchi, M.; Sakai, K.; Tateyama, R.; Furuta, Y.; Wakayama, M. Isolation and characterization of salt-tolerant glutaminases from marine Micrococcus luteus K-3 (1994), J. Ferment. Bioeng., 77, 621-625.
[Campos 1998] Campos, J.A.; Aledo, J.C.; del Castillo-Olivares, A.; del Valle, A.E.; de Castro, I.N.; Marquez, J. Involvement of essential cysteine and histidine residues in the activity of isolated glutaminase from tumour cells (1998), Biochim. Biophys. Acta, 1429, 275-283.
[Nelson 1992] Nelson, D.; Rumsey, W.L.; Erecinska, M. Glutamine catabolism by heart muscle. Properties of phosphate-activated glutaminase (1992), Biochem. J., 282, 559-564.
[Shapiro 1991] Shapiro, R.A.; Farrell, L.; Srinivasan, M.; Curthoys, N.P. Isolation, characterization, and in vitro expression of a cDNA that encodes the kidney isoenzyme of the mitochondrial glutaminase (1991), J. Biol. Chem., 266, 18792-18796.
[Newcomb 1998] Newcomb, R.; Pierce, A.R.; Kano, T.; Meng, W.; Bosque-Hamilton, P.; Taylor, L.; Curthoys, N.; Lo, E.H. Characterization of mitochondrial glutaminase and amino acids at prolonged times after experimental focal cerebral ischemia (1998), Brain Res., 813, 103-111.
[Swierczynski 1993] Swierczynski, J.; Bereznowski, Z.; Makarewicz, W. Phosphate-dependent glutaminase of rat skeletal muscle. Some properties and possible role in glutamine metabolism (1993), Biochim. Biophys. Acta, 1157, 55-62.
[Nandakumar 1999] Nandakumar, R.; Wakayama, M.; Nagano, Y.; Kawamura, T.; Sakai, K.; Moriguchi, M. Overexpression of salt-tolerant glutaminase from Micrococcus luteus K-3 in Escherichia coli and its purification (1999), Protein Expr. Purif., 15, 155-161.
[Michalik 1992] Michalik, M.; Nelson, J.; Erecinska, M. Glutamate production in islets of Langerhans: properties of phosphate-activated glutaminase (1992), Metabolism, 41, 1319-1326.
[Shenoy 1996] Shenoy, V.; Roig, J.C.; Kubilis, P.; Neu, J. Characterization of glutaminase in the developing rat small intestine (1996), J. Nutr., 126, 1121S-1130S.
[Maity 1999] Maity, P.; Chakraborty, S.; Bhattacharya, P.; Sarkar, R. Isolation and purification of phosphate dependent glutaminase from sarcoma-180 tumor and its antineoplastic effects on murine model system (1999), J. Exp. Clin. Cancer Res., 18, 475-480.
[Segura 1995] Segura, J.A.; Aledo, J.C.; Gomez-Biedma, S.; Nunez de Castro, I. Tumor glutaminase purification (1995), Protein Expr. Purif., 7, 343-351.
[Chantawannakul 2003] Chantawannakul, P.; Yoshimune, K.; Shirakihara, Y.; Shiratori, A.; Wakayama, M.; Moriguchi, M. Crystallization and preliminary X-ray crystallographic studies of salt-tolerant glutaminase from Micrococcus luteus K-3 (2003), Acta Crystallogr. Sect. D, 59, 566-568.
[Sidel'nikova 2001] Sidel'nikova, L.I.; Evstigneeva, Z.G.; Solov'eva, N.A.; Shatilov, V.R. Characterization of glutaminase from Triticale (2001), Appl. Biochem. Microbiol., 37, 569-573.
[Huerta-Saquero 2004] Huerta-Saquero, A.; Calderon-Flores, A.; Diaz-Villasenor, A.; Du Pont, G.; Duran, S. Regulation of transcription and activity of Rhizobium etli glutaminase A (2004), Biochim. Biophys. Acta, 1673, 201-207.
[Weingand-Ziade 2003] Weingand-Ziade, A.; Gerber-Decombaz, C.; Affolter, M. Functional characterization of a salt- and thermotolerant glutaminase from Lactobacillus rhamnosus (2003), Enzyme Microb. Technol., 32, 862-867.
[Olalla 2001] Olalla, L.; Aledo, J.C.; Bannenberg, G.; Marquez, J. The C-terminus of human glutaminase L mediates association with PDZ domain-containing proteins (2001), FEBS Lett., 488, 116-122.
[Klein 2002] Klein, M.; Kaltwasser, H.; Jahns, T. Isolation of a novel, phosphate-activated glutaminase from Bacillus pasteurii (2002), FEMS Microbiol. Lett., 206, 63-67.
[Castell 2004] Castell, L.; Vance, C.; Abbott, R.; Marquez, J.; Eggleton, P. Granule localization of glutaminase in human neutrophils and the consequence of glutamine utilization for neutrophil activity (2004), J. Biol. Chem., 279, 13305-13310.
[Bauer 2004] Bauer, J.A.; Bennett, E.M.; Begley, T.P.; Ealick, S.E. Three-dimensional structure of YaaE from Bacillus subtilis, a glutaminase implicated in pyridoxal-5'-phosphate biosynthesis (2004), J. Biol. Chem., 279, 2704-2711.
[Kenny 2003] Kenny, J.; Bao, Y.; Hamm, B.; Taylor, L.; Toth, A.; Wagers, B.; Curthoys, N.P. Bacterial expression, purification, and characterization of rat kidney-type mitochondrial glutaminase (2003), Protein Expr. Purif., 31, 140-148.
[Soda 1972] Soda, K.; Oshima, M.; Yamamoto, T. Purification and properties of isozymes of glutaminase from Pseudomonas aeruginosa (1972), Biochem. Biophys. Res. Commun., 46, 1278-1284.
[Lebedeva 1995] Lebedeva, Z.I.; Berezov, T.T. Molecular and catalytic properties of bacterial glutamin-(asparagin-)ase (1995), Vestn. Akad. Med. Nauk SSSR, 2, 57-61.
[Yoshimune 2006] Yoshimune, K.; Shirakihara, Y.; Shiratori, A.; Wakayama, M.; Chantawannakul, P.; Moriguchi, M. Crystal structure of a major fragment of the salt-tolerant glutaminase from Micrococcus luteus K-3 (2006), Biochem. Biophys. Res. Commun., 346, 1118-1124.
[Baglietto-Vargas 2004] Baglietto-Vargas, D.; Lopez-Tellez, J.F.; Moreno-Gonzalez, I.; Gutierrez, A.; Aledo, J.C. Segregation of two glutaminase isoforms in islets of Langerhans (2004), Biochem. J., 381, 483-487.
[Perez-Gomez 2005] Perez-Gomez, C.; Campos-Sandoval, J.A.; Alonso, F.J.; Segura, J.A.; Manzanares, E.; Ruiz-Sanchez, P.; Gonzalez, M.E.; Marquez, J.; Mates, J.M. Co-expression of glutaminase K and L isoenzymes in human tumour cells (2005), Biochem. J., 386, 535-542.
[Watford 2005] Watford, M.; Wu, G. Glutamine metabolism in uricotelic species: variation in skeletal muscle glutamine synthetase, glutaminase, glutamine levels and rates of protein synthesis (2005), Comp. Biochem. Physiol. B, 140B, 607-614.
[Yoshimune 2004] Yoshimune, K.; Yamashita, R.; Masuo, N.; Wakayama, M.; Moriguchi, M. Digestion by serine proteases enhances salt tolerance of glutaminase in the marine bacterium Micrococcus luteus K-3 (2004), Extremophiles, 8, 441-446.
[Sivakumar 2006] Sivakumar, K.; Sahu, M.K.; Manivel, P.R.; Kannan, L. Optimum conditions for L-glutaminase production by actinomycete strain isolated from estuarine fish, Chanos chanos (Forskal, 1775) (2006), Indian J. Exp. Biol., 44, 256-258.
[Masuo 2005] Masuo, N.; Yoshimune, K.; Ito, K.; Matsushima, K.; Koyama, Y.; Moriguchi, M. Micrococcus luteus K-3-type glutaminase from Aspergillus oryzae RIB40 is salt-tolerant (2005), J. Biosci. Bioeng., 100, 576-578.
[Buschdorf 2006] Buschdorf, J.P.; Li Chew, L.; Zhang, B.; Cao, Q.; Liang, F.Y.; Liou, Y.C.; Zhou, Y.T.; Low, B.C. Brain-specific BNIP-2-homology protein Caytaxin relocalises glutaminase to neurite terminals and reduces glutamate levels (2006), J. Cell Sci., 119, 3337-3350.
[Romero-Gomez 2004] Romero-Gomez, M.; Ramos-Guerrero, R.; Grande, L.; de Teran, L.C.; Corpas, R.; Camacho, I.; Bautista, J.D. Intestinal glutaminase activity is increased in liver cirrhosis and correlates with minimal hepatic encephalopathy (2004), J. Hepatol., 41, 49-54.
[Wakayama 2005] Wakayama, M.; Yamagata, T.; Kamemura, A.; Bootim, N.; Yano, S.; Tachiki, T.; Yoshimune, K.; Moriguchi, M. Characterization of salt-tolerant glutaminase from Stenotrophomonas maltophilia NYW-81 and its application in Japanese soy sauce fermentation (2005), J. Ind. Microbiol. Biotechnol., 32, 383-390.
[Masson 2006] Masson, J.; Darmon, M.; Conjard, A.; Chuhma, N.; Ropert, N.; Thoby-Brisson, M.; Foutz, A.S.; Parrot, S.; Miller, G.M.; Jorisch, R.; Polan, J.; Hamon, M.; Hen, R.; Rayport, S. Mice lacking brain/kidney phosphate-activated glutaminase have impaired glutamatergic synaptic transmission, altered breathing, disorganized goal-directed behavior and die shortly after birth (2006), J. Neurosci., 26, 4660-4671.
[Romero-Gomez 2005] Romero-Gomez, M. Role of phosphate-activated glutaminase in the pathogenesis of hepatic encephalopathy (2005), Metab. Brain Dis., 20, 319-325.
[Marquez 2006] Marquez, J.; de la Oliva, A.R.; Mates, J.M.; Segura, J.A.; Alonso, F.J. Glutaminase: a multifaceted protein not only involved in generating glutamate (2006), Neurochem. Int., 48, 465-471.
[Masuo 2004] Masuo, N.; Ito, K.; Yoshimune, K.; Hoshino, M.; Matsushima, K.; Koyama, Y.; Moriguchi, M. Molecular cloning, overexpression, and purification of Micrococcus luteus K-3-type glutaminase from Aspergillus oryzae RIB40 (2004), Protein Expr. Purif., 38, 272-278.
[Erdmann 2007] Erdmann, N.; Zhao, J.; Lopez, A.L.; Herek, S.; Curthoys, N.; Hexum, T.D.; Tsukamoto, T.; Ferraris, D.; Zheng, J. Glutamate production by HIV-1 infected human macrophage is blocked by the inhibition of glutaminase (2007), J. Neurochem., 102, 539-549.
[Tambasco-Studart 2007] Tambasco-Studart, M.; Tews, I.; Amrhein, N.; Fitzpatrick, T.B. Functional analysis of PDX2 from Arabidopsis, a glutaminase involved in vitamin B6 biosynthesis (2007), Plant Physiol., 144, 915-925.
[Brown 2008] Brown, G.; Singer, A.; Proudfoot, M.; Skarina, T.; Kim, Y.; Chang, C.; Dementieva, I.; Kuznetsova, E.; Gonzalez, C.F.; Joachimiak, A.; Savchenko, A.; Yakunin, A.F. Functional and structural characterization of four glutaminases from Escherichia coli and Bacillus subtilis (2008), Biochemistry, 47, 5724-5735.
[Jaisson 2009] Jaisson, S.; Veiga-da-Cunha, M.; Van Schaftingen, E. Molecular identification of omega-amidase, the enzyme that is functionally coupled with glutamine transaminases, as the putative tumor suppressor Nit2 (2009), Biochimie, 91, 1066-1071.
[Ali 2009] Ali, T.; Ali, N.; Mohamed, L. Glutamine amidohydrolase from Penicillium politans NRC 510 (2009), Pol. J. Food Nutr. Sci., 59, 211-217.
[Kumar 2012] Kumar, L.; Singh, B.; Adhikari, D.K.; Mukherjee, J.; Ghosh, D. A temperature and salt-tolerant L-glutaminase from Gangotri region of uttarakhand himalaya: enzyme purification and characterization (2012), Appl. Biochem. Biotechnol., 166, 1723-1735.
[DeLaBarre 2011] DeLaBarre, B.; Gross, S.; Fang, C.; Gao, Y.; Jha, A.; Jiang, F.; Song J, J.; Wei, W.; Hurov, J.B. Full-length human glutaminase in complex with an allosteric inhibitor (2011), Biochemistry, 50, 10764-10770.
[List 2012] List, F.; Bocola, M.; Haeger, M.C.; Sterner, R. Constitutively active glutaminase variants provide insights into the activation mechanism of anthranilate synthase (2012), Biochemistry, 51, 2812-2818.
[Hashizume 2011] Hashizume, R.; Maki, Y.; Mizutani, K.; Takahashi, N.; Matsubara, H.; Sugita, A.; Sato, K.; Yamaguchi, S.; Mikami, B. Crystal structures of protein glutaminase and its pro forms converted into enzyme-substrate complex (2011), J. Biol. Chem., 286, 38691-38702.
[Thangavelu 2012] Thangavelu, K.; Pan, C.Q.; Karlberg, T.; Balaji, G.; Uttamchandani, M.; Suresh, V.; Schueler, H.; Low, B.C.; Sivaraman, J. Structural basis for the allosteric inhibitory mechanism of human kidney-type glutaminase (KGA) and its regulation by Raf-Mek-Erk signaling in cancer cell metabolism (2012), Proc. Natl. Acad. Sci. USA, 109, 7705-7710.
[Sinsuwan 2012] Sinsuwan, S.; Yongsawatdigul, J.; Chumseng, S.; Yamabhai, M. Efficient expression and purification of recombinant glutaminase from Bacillus licheniformis (GlsA) in Escherichia coli (2012), Protein Expr. Purif., 83, 52-58.
[Singh 2013] Singh, P.; Banik, R.M. Biochemical characterization and antitumor study of L-glutaminase from Bacillus cereus MTCC 1305 (2013), Appl. Biochem. Biotechnol., 171, 522-531.
[Ito 2013] Ito, K.; Hanya, Y.; Koyama, Y. Purification and characterization of a glutaminase enzyme accounting for the majority of glutaminase activity in Aspergillus sojae under solid-state culture (2013), Appl. Microbiol. Biotechnol., 97, 8581-8590.
[Karahan 2014] Karahan, M.; Karakus, E.; Buelbuel, D.; Ataci, N. Immobilization of glutaminase enzyme from Hypocria jecorina on polyacrylic acid: preparation and biochemical characterization (2014), Artif. Cells Nanomed. Biotechnol., 42, 262-267.
[Pu 2013] Pu, H.; Wang, Q.; Zhu, F.; Cao, X.; Xin, Y.; Luo, L.; Yin, Z. Cloning, expression of glutaminase from Pseudomonas nitroreducens and application to theanine synthesis (2013), Biocatal. Biotransform., 31, 1-7.
[Thomas 2013] Thomas, A.G.; Rojas, C.; Tanega, C.; Shen, M.; Simeonov, A.; Boxer, M.B.; Auld, D.S.; Ferraris, D.V.; Tsukamoto, T.; Slusher, B.S. Kinetic characterization of ebselen, chelerythrine and apomorphine as glutaminase inhibitors (2013), Biochem. Biophys. Res. Commun., 438, 243-248.
[Pandian 2015] Pandian, S.; Deepak, V.; Sivasubramaniam, S.; Nellaiah, H.; Sundar, K. Optimization and purification of anticancer enzyme L-glutaminase from Alcaligenes faecalis KLU102 (2015), Biologia, 69, 1644-1651.
[Ye 2013] Ye, M.; Liu, X.; Zhao, L. Production of a novel salt-tolerant L-glutaminase from Bacillus amyloliquefaciens using agro-industrial residues and its application in chinese soy sauce fermentation (2013), Biotechnology, 12, 25-35.
[Shukla 2012] Shukla, K.; Ferraris, D.V.; Thomas, A.G.; Stathis, M.; Duvall, B.; Delahanty, G.; Alt, J.; Rais, R.; Rojas, C.; Gao, P.; Xiang, Y.; Dang, C.V.; Slusher, B.S.; Tsukamoto, T. Design, synthesis, and pharmacological evaluation of bis-2-(5-phenylacetamido-1,2,4-thiadiazol-2-yl)ethyl sulfide (BPTES) analogs as glutaminase inhibitors (2012), J. Med. Chem., 55, 10551-10563.
[Katt 2012] Katt, W.P.; Ramachandran, S.; Erickson, J.W.; Cerione, R.A. Dibenzophenanthridines as inhibitors of glutaminase C and cancer cell proliferation (2012), Mol. Cancer Ther., 11, 1269-1278.
[Lee 2014] Lee, Y.Z.; Yang, C.W.; Chang, H.Y.; Hsu, H.Y.; Chen, I.S.; Chang, H.S.; Lee, C.H.; Lee, J.C.; Kumar, C.R.; Qiu, Y.Q.; Chao, Y.S.; Lee, S.J. Discovery of selective inhibitors of glutaminase-2, which inhibit mTORC1, activate autophagy and inhibit proliferation in cancer cells (2014), Oncotarget, 5, 6087-6101.
[Ampuero 2012] Ampuero, J.; Ranchal, I.; Nunez, D.; Diaz-Herrero, M.d.e.l..M.; Maraver, M.; del Campo, J.A.; Rojas, A.; Camacho, I.; Figueruela, B.; Bautista, J.D.; Romero-Gomez, M. Metformin inhibits glutaminase activity and protects against hepatic encephalopathy (2012), PLoS ONE, 7, e49279.
[Thangavelu 2014] Thangavelu, K.; Chong, Q.Y.; Low, B.C.; Sivaraman, J. Structural basis for the active site inhibition mechanism of human kidney-type glutaminase (KGA) (2014), Sci. Rep., 4, 3827.
[Bazaraa 2016] Bazaraa, W.; Alian, A.; El-Shimi, N.; Mohamed, R. Purification and characterization of extracellular glutaminase from Aspergillus oryzae NRRL 32567 (2016), Biocatal. Agricult. Biotechnol., 6, 76-81 .
[Abu-Tahon 2019] Abu-Tahon, M.A.; Isaac, G.S. Purification, characterization and anticancer efficiency of L-glutaminase from Aspergillus flavus (2019), J. Gen. Appl. Microbiol., 65, 284-292 .
[Maggi 2015] Maggi, M.; Chiarelli, L.R.; Valentini, G.; Scotti, C. Engineering of Helicobacter pylori L-asparaginase characterization of two functionally distinct groups of mutants (2015), PLoS ONE, 10, e0117025 .